RHEA:25629: flavonoid 3',5'-methyltransferase

Enzyme classification: EC 2.1.1.267, flavonoid 3',5'-methyltransferase
Equation: myricetin + S-adenosyl-L-methionine = laricitrin + S-adenosyl-L-homocysteine + H(+)
Participants:
- myricetin [myricetin(1−)]: CHEBI:58395; formula C15H9O8, charge -1; SMILES O=c1c([O-])c(-c2cc(O)c(O)c(O)c2)oc2cc(O)cc(O)c12
- S-adenosyl-L-methionine [S-adenosyl-L-methionine zwitterion]: CHEBI:59789; formula C15H23N6O5S, charge 1; SMILES C[S+](CC[C@H]([NH3+])C(=O)[O-])C[C@H]1O[C@@H](n2cnc3c(N)ncnc32)[C@H](O)[C@@H]1O
- laricitrin [laricitrin(1−)]: CHEBI:60006; formula C16H11O8, charge -1; SMILES COc1cc(-c2oc3cc(O)cc(O)c3c(=O)c2[O-])cc(O)c1O
- S-adenosyl-L-homocysteine [S-adenosyl-L-homocysteine zwitterion]: CHEBI:57856; formula C14H20N6O5S, charge 0; SMILES Nc1ncnc2c1ncn2[C@@H]1O[C@H](CSCC[C@H]([NH3+])C(=O)[O-])[C@@H](O)[C@H]1O
- H(+) [hydron]: CHEBI:15378; formula H, charge 1; SMILES [H+]
Reaction SMILES (left to right): O=C1C([O-])=C(C2=CC(O)=C(O)C(O)=C2)OC2=C1C(O)=CC(O)=C2.C[S+](CC[C@H]([NH3+])C(=O)[O-])C[C@H]1O[C@@H](N2C=NC3=C2N=CN=C3N)[C@H](O)[C@@H]1O>>COC1=CC(C2=C([O-])C(=O)C3=C(C=C(O)C=C3O)O2)=CC(O)=C1O.NC1=NC=NC2=C1N=CN2[C@@H]1O[C@H](CSCC[C@H]([NH3+])C(=O)[O-])[C@@H](O)[C@H]1O.[H+]
Status: approved, chemically balanced.
Gene Ontology function: GO:0033799 myricetin 3'-O-methyltransferase activity
Cross-references: MetaCyc RXN-8451; KEGG R06815
Specific form of: a 3'-hydroxyflavone + S-adenosyl-L-methionine = a 3'-methoxyflavone + S-adenosyl-L-homocysteine + H(+) (RHEA:55332)

Enzymes curated in Swiss-Prot (2 proteins, 2 organisms):
- Solanum habrochaites (Wild tomato) (Lycopersicon hirsutum): MOMT1, Myricetin 3'/5'-O-methyltransferase 1 (F2YTN4; physiological direction left-to-right; experimental; PMID:21343428)
- Solanum lycopersicum (Tomato) (Lycopersicon esculentum): MOMT4, Myricetin 3'-O-methyltransferase 4 (A0A088MF62; physiological direction left-to-right; experimental; PMID:25128240)

Literature: PMID:12482447, PMID:19525322, PMID:21343428
